Curated chemical-gene interactions, Comparative Toxicogenomics Database
Organism: Homo sapiens

Interactions in context:
- CYP2C19 gene SNP affects the susceptibility to the compound (PMID 30325732, 31957548)
- CYP3A4 protein results in increased metabolism of the compound (PMID 29727298)

Compound: phenazepam (MeSH C017928)
